ModelSEED model template for archaea, version 6. Each reaction is followed by the functional roles that bring it into a model.

H2O + Glycine + 2 Cytochrome c3+ <=> NH3 + Glyoxalate + 2 H+ + 2 Cytochrome c2+ (rxn00267; conditional)
Glyoxalate + L-Serine <=> Glycine + Hydroxypyruvate (rxn00424; conditional)
  requires: Serine--glyoxylate aminotransferase (EC 2.6.1.45)
Pyruvate + L-Serine <=> L-Alanine + Hydroxypyruvate (rxn00422; conditional)
  requires: Serine--pyruvate aminotransferase (EC 2.6.1.51)
NAD + Glycerate <=> NADH + H+ + Hydroxypyruvate (rxn01011; conditional)
  requires: Hydroxypyruvate reductase, putative (EC 1.1.1.81) OR Hydroxypyruvate reductase (EC 1.1.1.81) OR Glyoxylate/hydroxypyruvate reductase A (EC 1.1.1.79) (EC 1.1.1.81) OR glycerate dehydrogenase (EC 1.1.1.29) OR glycerate dehydrogenase
NADP + Glycerate <=> NADPH + H+ + Hydroxypyruvate (rxn01013; conditional)
  requires: Hydroxypyruvate reductase, putative (EC 1.1.1.81) OR Hydroxypyruvate reductase (EC 1.1.1.81)
H2O + O2 + Glycine => NH3 + H2O2 + Glyoxalate (rxn00269; conditional)
  requires: Glycine oxidase ThiO (EC 1.4.3.19) OR D-amino-acid oxidase (EC 1.4.3.3)
2-Oxoglutarate + Glycine <=> L-Glutamate + Glyoxalate (rxn00275; conditional)
L-Glutamate + L-Aspartate4-semialdehyde <=> 2-Oxoglutarate + L-2,4-Diaminobutyrate (rxn04786; conditional)
  requires: Diaminobutyrate--2-oxoglutarate aminotransferase (EC 2.6.1.76) AND diaminobutyrate---2-oxoglutarate transaminase (EC 2.6.1.76)
2-Oxoglutarate + phosphoserine <=> L-Glutamate + 3-Phosphonooxypyruvate (rxn02914; conditional)
  requires: Phosphoserine aminotransferase (EC 2.6.1.52) OR Phosphoserine aminotransferase, putative (EC 2.6.1.52)
NAD + 3-Phosphoglycerate <=> NADH + H+ + 3-Phosphonooxypyruvate (rxn01101; conditional)
  requires: D-3-phosphoglycerate dehydrogenase (EC 1.1.1.95) OR D-3-phosphoglycerate dehydrogenase (EC 1.1.1.95) (PGDH) OR D-3-phosphoglycerate dehydrogenase
S-Adenosyl-L-methionine + Glycine <=> S-Adenosyl-homocysteine + H+ + Sarcosine (rxn00270; conditional)
H2O + O2 + Sarcosine => H2O2 + Glycine + Formaldehyde (rxn00433; conditional)
  requires: Sarcosine oxidase( EC:1.5.3.1 ) OR Sarcosine oxidase gamma subunit (EC 1.5.3.1) OR Sarcosine oxidase delta subunit (EC 1.5.3.1) OR Sarcosine oxidase beta subunit (EC 1.5.3.1) OR Sarcosine oxidase alpha subunit (EC 1.5.3.1)
Acetyl-CoA + Glycine => CoA + L-2-Amino-acetoacetate (rxn00274; conditional)
  requires: 2-amino-3-ketobutyrate coenzyme A ligase (EC 2.3.1.29)
NAD + L-Threonine <=> NADH + H+ + L-2-Amino-acetoacetate (rxn01068; conditional)
  requires: L-threonine 3-dehydrogenase (EC 1.1.1.103)
ATP + L-Aspartate <=> ADP + 4-Phospho-L-aspartate (rxn00337; conditional)
  requires: Aspartokinase (EC 2.7.2.4) OR Aspartokinase (EC 2.7.2.4) associated with ectoine biosynthesis
NADPH + H+ + 4-Phospho-L-aspartate => NADP + Phosphate + L-Aspartate4-semialdehyde (rxn01643; conditional)
  requires: Aspartate-semialdehyde dehydrogenase (EC 1.2.1.11)
Glycine + L-Arginine <=> Ornithine + Glycocyamine (rxn00404; conditional)
  requires: glycine amidinotransferase (EC 2.1.4.1)
H2O + phosphoserine => Phosphate + L-Serine (rxn00420; conditional)
  requires: Phosphoserine phosphatase rsbX (EC 3.1.3.3) OR Phosphoserine phosphatase (EC 3.1.3.3) OR polynucleotide 5'-phosphatase (EC 3.1.3.33)
L-Serine => NH3 + Pyruvate (rxn00165; conditional)
  requires: Threonine dehydratase, catabolic (EC 4.3.1.19) OR Threonine dehydratase biosynthetic (EC 4.3.1.19) OR Threonine dehydratase (EC 4.3.1.19) OR L-serine dehydratase 1 (EC 4.3.1.17) OR L-serine dehydratase (EC 4.3.1.17) OR (L-serine dehydratase, beta subunit (EC 4.3.1.17) AND L-serine dehydratase, alpha subunit (EC 4.3.1.17)) OR Threonine dehydratase (EC 4.3.1.19), eukaryotic type OR Putative amino-acid dehydratase (EC 4.2.-.-) OR threonine dehydratase OR pyridoxal-phosphate dependent enzyme family protein
Glycine + H+ + Succinyl-CoA => CoA + CO2 + 5-Aminolevulinate (rxn00599; conditional)
  requires: 5-aminolevulinate synthase (EC 2.3.1.37)
H2O + Cystathionine => NH3 + L-Cysteine + 2-Oxobutyrate (rxn00742; conditional)
  requires: Cystathionine gamma-lyase (EC 4.4.1.1)
L-Serine + H+ + H2S <=> H2O + L-Cysteine (rxn05909; conditional)
O2 + Choline => H2O2 + Betaine aldehyde (rxn00752; conditional)
H2O + NAD + Betaine aldehyde => NADH + 2 H+ + BET (rxn01867; conditional)
  requires: Betaine aldehyde dehydrogenase (EC 1.2.1.8)
Homocysteine + BET => L-Methionine + Dimethylglycine (rxn02028; conditional)
  requires: Betaine--homocysteine S-methyltransferase (EC 2.1.1.5)
H2O + Creatine <=> Urea + Sarcosine (rxn01142; conditional)
ATP + L-Homoserine => ADP + H+ + O-Phospho-L-homoserine (rxn01300; conditional)
  requires: Homoserine kinase (EC 2.7.1.39)
H2O + O-Phospho-L-homoserine => Phosphate + L-Threonine (rxn01069; conditional)
  requires: Threonine synthase (EC 4.2.3.1)
L-Threonine <=> Glycine + Acetaldehyde (rxn00541; conditional)
  requires: Low-specificity L-threonine aldolase (EC 4.1.2.5) OR Low-specificity L-threonine aldolase (EC 4.1.2.48)
L-Allothreonine <=> Glycine + Acetaldehyde (rxn04142; conditional)
  requires: Low-specificity L-threonine aldolase (EC 4.1.2.48)
NAD + L-Homoserine <=> NADH + H+ + L-Aspartate4-semialdehyde (rxn01301; conditional)
  requires: Homoserine dehydrogenase (EC 1.1.1.3)
NADP + L-Homoserine <=> NADPH + H+ + L-Aspartate4-semialdehyde (rxn01302; conditional)
  requires: Homoserine dehydrogenase (EC 1.1.1.3)
S-Adenosyl-L-methionine + Glycocyamine <=> S-Adenosyl-homocysteine + H+ + Creatine (rxn01373; conditional)
ATP + D-Lombricine => ADP + H+ + N-Phospho-D-lombricine (rxn02620; conditional)
NAD + 1-Aminopropan-2-ol <=> NADH + H+ + Aminoacetone (rxn02667; conditional)
  requires: (R)-aminopropanol dehydrogenase (EC 1.1.1.75)
H2O + O2 + Aminoacetone => NH3 + H2O2 + 2-Oxopropanal (rxn01833; conditional)
  requires: Amiloride-sensitive amine oxidase [copper-containing] precursor (EC 1.4.3.21) OR Monoamine oxidase (1.4.3.4) OR Amine oxidase, flavin-containing OR Amine oxidase [flavin-containing] A (EC 1.4.3.4) OR Amine oxidase [flavin-containing] (EC 1.4.3.4)
N-gamma-Acetyldiaminobutyrate <=> H2O + Ectoine (rxn04788; conditional)
  requires: L-ectoine synthase (EC 4.2.1.108)
Acetyl-CoA + L-2,4-Diaminobutyrate => CoA + H+ + N-gamma-Acetyldiaminobutyrate (rxn04787; conditional)
  requires: L-2,4-diaminobutyric acid acetyltransferase (EC 2.3.1.178)
NAD + Choline <=> NADH + H+ + Betaine aldehyde (rxn10770; conditional)
  requires: Choline dehydrogenase (EC 1.1.99.1) OR Alcohol dehydrogenase (EC 1.1.1.1) OR Alcohol dehydrogenase GbsB (type III ), essential for the utilization of choline (EC 1.1.1.1)
H2O + NADP + Betaine aldehyde => NADPH + 2 H+ + BET (rxn01868; conditional)
  requires: Betaine aldehyde dehydrogenase (EC 1.2.1.8)
NADP + Choline <=> NADPH + H+ + Betaine aldehyde (rxn12191; conditional)
H2O + O2 + Betaine aldehyde => H2O2 + H+ + BET (rxn11743; conditional)
D-Serine => NH3 + Pyruvate (rxn00166; conditional)
  requires: D-serine dehydratase (EC 4.3.1.18) OR (D-serine ammonia-lyase (EC 4.3.1.18) AND D-serine deaminase (EC 4.3.1.18) AND D-serine deaminase AND Putative cryptic D-serine deaminase (EC 4.3.1.18))
L-Serine <=> D-Serine (rxn00425; conditional)
H2O + Glycine + 5-10-Methylenetetrahydrofolate <=> L-Serine + Tetrahydrofolate (rxn00692; conditional)
  requires: Serine hydroxymethyltransferase (EC 2.1.2.1)
Tetrahydrofolate + S-Aminomethyldihydrolipoylprotein => NH3 + 5-10-Methylenetetrahydrofolate + Dihydrolipolprotein (rxn06600; conditional)
  requires: Glycine cleavage system H protein AND Aminomethyltransferase (glycine cleavage system T protein) (EC 2.1.2.10)
NAD + Dihydrolipolprotein <=> NADH + H+ + Lipoylprotein (rxn06493; conditional)
  requires: Dihydrolipoamide dehydrogenase (EC 1.8.1.4)
Glycine + H+ + Lipoylprotein => CO2 + S-Aminomethyldihydrolipoylprotein (rxn06377; conditional)
  requires: Glycine dehydrogenase [decarboxylating] (glycine cleavage system P protein) (EC 1.4.4.2) OR Glycine dehydrogenase [decarboxylating] (glycine cleavage system P2 protein) (EC 1.4.4.2) OR Glycine dehydrogenase [decarboxylating] (glycine cleavage system P1 protein) (EC 1.4.4.2)
L-Threonine => NH3 + 2-Oxobutyrate (rxn00737; conditional)
  requires: Threonine dehydratase, catabolic (EC 4.3.1.19) OR Threonine dehydratase biosynthetic (EC 4.3.1.19) OR Threonine dehydratase (EC 4.3.1.19) OR L-serine dehydratase 1 (EC 4.3.1.17) OR Threonine dehydratase (EC 4.3.1.19), eukaryotic type
H2O + 3-Phosphoglycerate => Phosphate + Glycerate (rxn01099; conditional)
ATP + Glycerate => ADP + H+ + 3-Phosphoglycerate (rxn01102; conditional)
  requires: D-glycerate 2-kinase (EC 2.7.1.-) OR Glycerate kinase (EC 2.7.1.31)
2-Phospho-D-glycerate <=> 3-Phosphoglycerate (rxn01106; conditional)
  requires: Phosphoglycerate mutase (EC 5.4.2.1) OR 2,3-bisphosphoglycerate-independent phosphoglycerate mutase (EC 5.4.2.1) OR 2,3-bisphosphoglycerate-independent phosphoglycerate mutase, archaeal type (EC 5.4.2.1) OR Phosphoglycerate mutase (EC 5.4.2.11) OR Phosphoglycerate mutase (2,3-diphosphoglycerate-independent), archaeal type (EC 5.4.2.12) OR 2,3-bisphosphoglycerate-independent phosphoglycerate mutase (EC 5.4.2.12)
H+ + L-2,4-Diaminobutyrate => CO2 + 1,3-Propanediamine (rxn07465; conditional)
O2 + 2-Oxoglutarate + Ectoine => CO2 + Succinate + 5-Hydroxyectoine (rxn07840; conditional)
ATP + Glycerate => ADP + H+ + 2-Phospho-D-glycerate (rxn08647; conditional)
  requires: Glycerate-2-kinase (EC 2.7.1.165) OR D-glycerate 2-kinase (EC 2.7.1.165)
L-Serine + Homocysteine <=> H2O + L-Cystathionine (rxn15167; conditional)
  requires: Cystathionine beta-synthase (EC 4.2.1.22)

These steps belong to the pathway Glycine, serine and threonine metabolism.